IL-1RAP, a Key Therapeutic Target in Cancer
IL-1RAP, a Key Therapeutic Target in Cancer. Jame Frenay, et al. Int J Mol Sci. 2022 Dec;23(23):14918. PMC9735758, F3

Intracellular signaling pathway of IL-1RAP with IL-1R I, IL-33R or IL-36R [,,,,,,,,,,,,,,,,,,,,]. The interleukin binds to its main receptor, which induces the recruitment of the co-receptor IL-1RAP. The TIR intra-cellular domains of the receptor/co-receptor complex will recruit MyD88, which activates IRAK4 and IRAK1/2. This complex will then trigger TRAF6, which induces a kinases cascade through MAP3Ks, activating MAPKKs (1) and then stimulating the MAPKs p38, JNK, or ERK1/2. This will finally induce the AP-1 transcription factor. (2) TRAF 6 can also activate IKK, which induces the NF-κB transcription factor. (3) NF-κB can also be stimulated independently from TRAF 6 by IL-1R I and IL-33R (thanks to GAB2) through the activations cascade of PI3K, PDK-1, Akt and IKK. (4) Akt activation will also induce the inhibition of FoxO. (5) IL-33R is also able to stimulate AP-1 independently from TRAF 6 by the activations cascade of GAB2, and Ras/Raf signaling, which activates MEK1/2. Abbreviations: Akt: protein kinase B; AP-1: activator protein 1; ERK: extracellular signal-regulated kinase; FoxO: forkhead box proteins O; Gab2: GRB-associated-binding protein 2; IKK: IkappaB kinase; IL: interleukin; IL-1R I: interleukin 1 receptor type 1; IL-1RAP: interleukin 1 receptor accessory protein; IRAK: interleukin-1 receptor-associated kinase; JNK: c-Jun N-terminal kinase; MAPK: mitogen-activated protein kinase; MAP3K: mitogen-activated protein kinase kinase kinase; MKK: mitogen-activated protein kinase kinase; MyD88: myeloid differentiation response 88; NF-κB: nuclear factor kappa-light-chain-enhancer of activated B cells; NIK: NF-κB-inducing kinase; p38: MAPK p38; PDPK1: phosphoinositide-dependent Kinase-1; PI3K: phosphoinositide 3-kinase; Raf: “rapidly accelerated fibrosarcoma;” Ras GTP: “rat sarcoma virus” guanosine triphosphatase; SHP2: Src homology region 2 domain-containing phosphatase-2; TAB: TGF-beta activated kinase 1 (MAP3K7) binding protein; TAK1: mitogen-activated protein kinase kinase kinase 7 (MAP3K7); TRAF: TNF receptor-associated factors. Created with BioRender.com.

Candidate Homo sapiens genes, from OCR of the figure and alias matching: IL1B, IL1RAP, PDPK1, IL36A, IL36B, MYD88, IRAK4, IRAK2, IRAK1, TRAF6, TAB2, TAB3, TAB1, IL33, GAB2
Candidate Mus musculus genes, from OCR of the figure and alias matching: Il1rap, Pdpk1, Il36a, Il36b, Myd88, Irak4, Irak2, Irak1, Traf6, Tab2, Tab3, Tab1, Gab2, ras
